Reaction: putrescine:2-oxoglutarate aminotransferase
KEGG reaction R01155

Equation
Putrescine + 2-Oxoglutarate <=> 4-Aminobutyraldehyde + L-Glutamate

Compounds
- L-Glutamate (C00025, C5H9NO4)
- 2-Oxoglutarate (C00026, C5H6O5)
- Putrescine (C00134, C4H12N2)
- 4-Aminobutyraldehyde (C00555, C4H9NO)

Substrate-product pairs
- L-Glutamate / 2-Oxoglutarate (RC00006)
- Putrescine / 4-Aminobutyraldehyde (RC00062)

Pathways
- Arginine and proline metabolism (map00330)
- Metabolic pathways (map01100)

Enzymes
- diamine transaminase (EC 2.6.1.29)
- putrescine---2-oxoglutarate transaminase (EC 2.6.1.82)

Orthologs
- putrescine aminotransferase (patA, K09251): E. coli patA

Cross-references
- RHEA: 23819
